Kinetic measurements of one enzymatic reaction
Homo sapiens: unspecific monooxygenase (EC 1.14.14.1), CYP2C9 (P11712). Source: Role of cytochrome P450 enzymes in fimasartan metabolism in vitro (PMID 29596975).
  - forward direction; rate law Michaelis-Menten; recombinant; pH 7.4, 37 °C; concentration(Fimasartan) 0 to 0.000729 M, kcat/Km(Fimasartan) 583.3 M^-1 s^-1, kcat 0.014 s^-1, Km(Fimasartan) 2.41e-05 M, concentration(unknown compound) 5e-08 M

Reaction: NADPH + O2 + Fimasartan <-> H2O + NADP+ + 4-Hydroxybutyl fimasartan (SABIO-RK)